Botulinum toxin type B Drug Metabolism (SMP0127736)

Organism: Homo sapiens
Category: Metabolite Pathway / Metabolic

Compounds and other labels in the diagram
Amino acids; Protein